Adaptive response-mediated resistance to BRAF inhibitors in melanoma
Adaptive Responses as Mechanisms of Resistance to BRAF Inhibitors in Melanoma. Azad Saei, et al. Cancers (Basel). 2019 Aug;11(8):1176. PMC6721815, F3

Adaptive response-mediated resistance to BRAF inhibitors in melanoma. (A) Negative feedback regulation of activated ERK on EGFR, RAF, and MEK, resulting in the downregulation of MAPK signalling. highlights the relief of these downstream kinase-dependent negative feedback loops, following MAPK inhibition. (B) Transcriptionally-mediated feedback loops regulating resistance to BRAF inhibitors. These feedback loops result in re-activation of the MAPK pathway (DUSP, USP28, FOXD3/ERBB3. TGFB/EGFR), parallel activation of PI3K pathway (FOXD3/ERBB3, TGFB/EGFR), increase oxidative phosphorylation (PGC1α, lncRNA SAMMSON, MITF), and autophagy related genes mediated by TFEB. RAF, RAF proto oncogene; MEK/MAPK, mitogen-activated protein kinase; ERK, extracellular signal-related kinase. SHC, SHC adaptor protein 1; GRB2, growth factor receptor bound protein 2; SOS, son of sevenless; RAS, RAS proto-oncogene; USP28, Ubiquitin specific protease 28; KSR, Kinase Suppressor of RAS; EGFR, epidermal growth factor receptor; ERBB3, Erb-B2 receptor tyrosine kinase 3; PI3K, Phosphoinositide 3-kinase; AKT, AKT serine/threonine kinase; MITF, melanocyte inducing transcription factor; SOX10, SRY-box 10; TGFβ, transforming growth factor β, TFEB, transcription factor EB; FOXD3, forkhead box D3; DUSP, dual specificity phosphatase; PGC1α, Peroxisome proliferator-activated receptor-gamma coactivator (PGC)-1alpha, TF, transcription factors.

Text mining of the figure suggests these Homo sapiens genes: GRB2, BRAF, EGFR, ERBB3, USP28, SAMMSON, MITF, SOX10, TFEB
